Organism: Homo sapiens

Regulation collected from pathway and interaction resources:
1. BIRC6+RPS27A complex activates [this gene product] [SIGNOR; PMID 34199813]
2. BIRC6+UBA52 complex activates [this gene product] [SIGNOR; PMID 34199813]
3. BIRC6+UBB complex activates [this gene product] [SIGNOR; PMID 34199813]
4. BIRC6+UBC complex activates [this gene product] [SIGNOR; PMID 34199813]
5. RPS27A+UBE2A complex activates [this gene product] [SIGNOR; PMID 34199813]
6. RPS27A+UBE2B complex activates [this gene product] [SIGNOR; PMID 34199813]
7. RPS27A+UBE2C complex activates [this gene product] [SIGNOR; PMID 34199813]
8. RPS27A+UBE2D1 complex activates [this gene product] [SIGNOR; PMID 34199813]
9. RPS27A+UBE2D2 complex activates [this gene product] [SIGNOR; PMID 34199813]
10. RPS27A+UBE2D3 complex activates [this gene product] [SIGNOR; PMID 34199813]
11. RPS27A+UBE2D4 complex activates [this gene product] [SIGNOR; PMID 34199813]
12. RPS27A+UBE2E1 complex activates [this gene product] [SIGNOR; PMID 34199813]
13. RPS27A+UBE2E2 complex activates [this gene product] [SIGNOR; PMID 34199813]
14. RPS27A+UBE2E3 complex activates [this gene product] [SIGNOR; PMID 34199813]
15. RPS27A+UBE2G1 complex activates [this gene product] [SIGNOR; PMID 34199813]
16. RPS27A+UBE2G2 complex activates [this gene product] [SIGNOR; PMID 34199813]
17. RPS27A+UBE2H complex activates [this gene product] [SIGNOR; PMID 34199813]
18. RPS27A+UBE2I complex activates [this gene product] [SIGNOR; PMID 34199813]
19. RPS27A+UBE2J1 complex activates [this gene product] [SIGNOR; PMID 34199813]
20. RPS27A+UBE2J2 complex activates [this gene product] [SIGNOR; PMID 34199813]
21. RPS27A+UBE2K complex activates [this gene product] [SIGNOR; PMID 34199813]
22. RPS27A+UBE2L3 complex activates [this gene product] [SIGNOR; PMID 34199813]
23. RPS27A+UBE2L5 complex activates [this gene product] [SIGNOR; PMID 34199813]
24. RPS27A+UBE2L6 complex activates [this gene product] [SIGNOR; PMID 34199813]
25. RPS27A+UBE2M complex activates [this gene product] [SIGNOR; PMID 34199813]
26. RPS27A+UBE2N complex activates [this gene product] [SIGNOR; PMID 34199813]
27. RPS27A+UBE2NL complex activates [this gene product] [SIGNOR; PMID 34199813]
28. RPS27A+UBE2Q1 complex activates [this gene product] [SIGNOR; PMID 34199813]
29. RPS27A+UBE2Q2 complex activates [this gene product] [SIGNOR; PMID 34199813]
30. RPS27A+UBE2R2 complex activates [this gene product] [SIGNOR; PMID 34199813]
31. RPS27A+UBE2S complex activates [this gene product] [SIGNOR; PMID 34199813]
32. RPS27A+UBE2T complex activates [this gene product] [SIGNOR; PMID 34199813]
33. RPS27A+UBE2U complex activates [this gene product] [SIGNOR; PMID 34199813]
34. RPS27A+UBE2V1 complex activates [this gene product] [SIGNOR; PMID 34199813]
35. RPS27A+UBE2V2 complex activates [this gene product] [SIGNOR; PMID 34199813]
36. RPS27A+UBE2W complex activates [this gene product] [SIGNOR; PMID 34199813]
37. RPS27A+UBE2Z complex activates [this gene product] [SIGNOR; PMID 34199813]
38. UBA52+UBE2A complex activates [this gene product] [SIGNOR; PMID 34199813]
39. UBA52+UBE2B complex activates [this gene product] [SIGNOR; PMID 34199813]
40. UBA52+UBE2C complex activates [this gene product] [SIGNOR; PMID 34199813]
41. UBA52+UBE2D1 complex activates [this gene product] [SIGNOR; PMID 34199813]
42. UBA52+UBE2D2 complex activates [this gene product] [SIGNOR; PMID 34199813]
43. UBA52+UBE2D3 complex activates [this gene product] [SIGNOR; PMID 34199813]
44. UBA52+UBE2D4 complex activates [this gene product] [SIGNOR; PMID 34199813]
45. UBA52+UBE2E1 complex activates [this gene product] [SIGNOR; PMID 34199813]
46. UBA52+UBE2E2 complex activates [this gene product] [SIGNOR; PMID 34199813]
47. UBA52+UBE2E3 complex activates [this gene product] [SIGNOR; PMID 34199813]
48. UBA52+UBE2G1 complex activates [this gene product] [SIGNOR; PMID 34199813]
49. UBA52+UBE2G2 complex activates [this gene product] [SIGNOR; PMID 34199813]
50. UBA52+UBE2H complex activates [this gene product] [SIGNOR; PMID 34199813]
51. UBA52+UBE2I complex activates [this gene product] [SIGNOR; PMID 34199813]
52. UBA52+UBE2J1 complex activates [this gene product] [SIGNOR; PMID 34199813]
53. UBA52+UBE2J2 complex activates [this gene product] [SIGNOR; PMID 34199813]
54. UBA52+UBE2K complex activates [this gene product] [SIGNOR; PMID 34199813]
55. UBA52+UBE2L3 complex activates [this gene product] [SIGNOR; PMID 34199813]
56. UBA52+UBE2L5 complex activates [this gene product] [SIGNOR; PMID 34199813]
57. UBA52+UBE2L6 complex activates [this gene product] [SIGNOR; PMID 34199813]
58. UBA52+UBE2M complex activates [this gene product] [SIGNOR; PMID 34199813]
59. UBA52+UBE2N complex activates [this gene product] [SIGNOR; PMID 34199813]
60. UBA52+UBE2NL complex activates [this gene product] [SIGNOR; PMID 34199813]
61. UBA52+UBE2Q1 complex activates [this gene product] [SIGNOR; PMID 34199813]
62. UBA52+UBE2Q2 complex activates [this gene product] [SIGNOR; PMID 34199813]
63. UBA52+UBE2R2 complex activates [this gene product] [SIGNOR; PMID 34199813]
64. UBA52+UBE2S complex activates [this gene product] [SIGNOR; PMID 34199813]
65. UBA52+UBE2T complex activates [this gene product] [SIGNOR; PMID 34199813]
66. UBA52+UBE2U complex activates [this gene product] [SIGNOR; PMID 34199813]
67. UBA52+UBE2V1 complex activates [this gene product] [SIGNOR; PMID 34199813]
68. UBA52+UBE2V2 complex activates [this gene product] [SIGNOR; PMID 34199813]
69. UBA52+UBE2W complex activates [this gene product] [SIGNOR; PMID 34199813]
70. UBA52+UBE2Z complex activates [this gene product] [SIGNOR; PMID 34199813]
71. UBB+UBE2A complex activates [this gene product] [SIGNOR; PMID 34199813]
72. UBB+UBE2B complex activates [this gene product] [SIGNOR; PMID 34199813]
73. UBB+UBE2C complex activates [this gene product] [SIGNOR; PMID 34199813]
74. UBB+UBE2D1 complex activates [this gene product] [SIGNOR; PMID 34199813]
75. UBB+UBE2D2 complex activates [this gene product] [SIGNOR; PMID 34199813]
76. UBB+UBE2D3 complex activates [this gene product] [SIGNOR; PMID 34199813]
77. UBB+UBE2D4 complex activates [this gene product] [SIGNOR; PMID 34199813]
78. UBB+UBE2E1 complex activates [this gene product] [SIGNOR; PMID 34199813]
79. UBB+UBE2E2 complex activates [this gene product] [SIGNOR; PMID 34199813]
80. UBB+UBE2E3 complex activates [this gene product] [SIGNOR; PMID 34199813]
81. UBB+UBE2G1 complex activates [this gene product] [SIGNOR; PMID 34199813]
82. UBB+UBE2G2 complex activates [this gene product] [SIGNOR; PMID 34199813]
83. UBB+UBE2H complex activates [this gene product] [SIGNOR; PMID 34199813]
84. UBB+UBE2I complex activates [this gene product] [SIGNOR; PMID 34199813]
85. UBB+UBE2J1 complex activates [this gene product] [SIGNOR; PMID 34199813]
86. UBB+UBE2J2 complex activates [this gene product] [SIGNOR; PMID 34199813]
87. UBB+UBE2K complex activates [this gene product] [SIGNOR; PMID 34199813]
88. UBB+UBE2L3 complex activates [this gene product] [SIGNOR; PMID 34199813]
89. UBB+UBE2L5 complex activates [this gene product] [SIGNOR; PMID 34199813]
90. UBB+UBE2L6 complex activates [this gene product] [SIGNOR; PMID 34199813]
91. UBB+UBE2M complex activates [this gene product] [SIGNOR; PMID 34199813]
92. UBB+UBE2N complex activates [this gene product] [SIGNOR; PMID 34199813]
93. UBB+UBE2NL complex activates [this gene product] [SIGNOR; PMID 34199813]
94. UBB+UBE2Q1 complex activates [this gene product] [SIGNOR; PMID 34199813]
95. UBB+UBE2Q2 complex activates [this gene product] [SIGNOR; PMID 34199813]
96. UBB+UBE2R2 complex activates [this gene product] [SIGNOR; PMID 34199813]
97. UBB+UBE2S complex activates [this gene product] [SIGNOR; PMID 34199813]
98. UBB+UBE2T complex activates [this gene product] [SIGNOR; PMID 34199813]
99. UBB+UBE2U complex activates [this gene product] [SIGNOR; PMID 34199813]
100. UBB+UBE2V1 complex activates [this gene product] [SIGNOR; PMID 34199813]
101. UBB+UBE2V2 complex activates [this gene product] [SIGNOR; PMID 34199813]
102. UBB+UBE2W complex activates [this gene product] [SIGNOR; PMID 34199813]
103. UBB+UBE2Z complex activates [this gene product] [SIGNOR; PMID 34199813]
104. UBC+UBE2A complex activates [this gene product] [SIGNOR; PMID 34199813]
105. UBC+UBE2B complex activates [this gene product] [SIGNOR; PMID 34199813]
106. UBC+UBE2C complex activates [this gene product] [SIGNOR; PMID 34199813]
107. UBC+UBE2D1 complex activates [this gene product] [SIGNOR; PMID 34199813]
108. UBC+UBE2D2 complex activates [this gene product] [SIGNOR; PMID 34199813]
109. UBC+UBE2D3 complex activates [this gene product] [SIGNOR; PMID 34199813]
110. UBC+UBE2D4 complex activates [this gene product] [SIGNOR; PMID 34199813]
111. UBC+UBE2E1 complex activates [this gene product] [SIGNOR; PMID 34199813]
112. UBC+UBE2E2 complex activates [this gene product] [SIGNOR; PMID 34199813]
113. UBC+UBE2E3 complex activates [this gene product] [SIGNOR; PMID 34199813]
114. UBC+UBE2G1 complex activates [this gene product] [SIGNOR; PMID 34199813]
115. UBC+UBE2G2 complex activates [this gene product] [SIGNOR; PMID 34199813]
116. UBC+UBE2H complex activates [this gene product] [SIGNOR; PMID 34199813]
117. UBC+UBE2I complex activates [this gene product] [SIGNOR; PMID 34199813]
118. UBC+UBE2J1 complex activates [this gene product] [SIGNOR; PMID 34199813]
119. UBC+UBE2J2 complex activates [this gene product] [SIGNOR; PMID 34199813]
120. UBC+UBE2K complex activates [this gene product] [SIGNOR; PMID 34199813]
121. UBC+UBE2L3 complex activates [this gene product] [SIGNOR; PMID 34199813]
122. UBC+UBE2L5 complex activates [this gene product] [SIGNOR; PMID 34199813]
123. UBC+UBE2L6 complex activates [this gene product] [SIGNOR; PMID 34199813]
124. UBC+UBE2M complex activates [this gene product] [SIGNOR; PMID 34199813]
125. UBC+UBE2N complex activates [this gene product] [SIGNOR; PMID 34199813]
126. UBC+UBE2NL complex activates [this gene product] [SIGNOR; PMID 34199813]
127. UBC+UBE2Q1 complex activates [this gene product] [SIGNOR; PMID 34199813]
128. UBC+UBE2Q2 complex activates [this gene product] [SIGNOR; PMID 34199813]
129. UBC+UBE2R2 complex activates [this gene product] [SIGNOR; PMID 34199813]
130. UBC+UBE2S complex activates [this gene product] [SIGNOR; PMID 34199813]
131. UBC+UBE2T complex activates [this gene product] [SIGNOR; PMID 34199813]
132. UBC+UBE2U complex activates [this gene product] [SIGNOR; PMID 34199813]
133. UBC+UBE2V1 complex activates [this gene product] [SIGNOR; PMID 34199813]
134. UBC+UBE2V2 complex activates [this gene product] [SIGNOR; PMID 34199813]
135. UBC+UBE2W complex activates [this gene product] [SIGNOR; PMID 34199813]
136. UBC+UBE2Z complex activates [this gene product] [SIGNOR; PMID 34199813]
137. ESR2 (Estrogen receptor beta) regulates transcription of [this gene product] [PAZAR; PMID 21235772]
138. SMARCA4 (SWI/SNF-related matrix-associated actin-dependent regulator of chromatin subfamily A member 4) regulates transcription of [this gene product] [PAZAR; PMID 19505939]

Intercellular roles and location: transmembrane

Target: RNF223
Identifier: E7ERA6
Protein name: RING finger protein 223